MNXR136575: UDP-N-acetylglucosamine--N-acetylmuramyl-(pentapeptide) pyrophosphoryl-undecaprenol N-acetylglucosamine transferase

Reaction: UDP + N-acetylmuramoyl-(N-acetyl-D-glucosamine)-L-alanyl-D-glutamyl-L-lysyl-D-alanyl-D-alanine-diphosphoundecaprenol = UDP-N-acetyl-alpha-D-glucosamine + Undecaprenyl-diphospho-N-acetylmuramoyl-L-alanyl-D-glutamyl-L-lysyl- D-alanyl-D-alanine
Not balanced or not checked.

The same reaction in each source database:
- ModelSEED rxn11255 (UDP-N-acetylglucosamine--N-acetylmuramyl-(pentapeptide) pyrophosphoryl-undecaprenol N-acetylglucosamine transferase; rll_267): UDP-N-acetylglucosamine + N-acetylmuramoyl-L-alanyl-D-glutamyl-L-lysyl-D-alanyl-D-alanine-diphosphoundecaprenol = UDP + N-acetylmuramoyl-(N-acetyl-D-glucosamine)-L-alanyl-D-glutamyl-L-lysyl-D-alanyl-D-alanine-diphosphoundecaprenol
